CD99 antigen
KEGG ortholog K06520
Symbol: CD99, MIC2

[Pathways]
Cell adhesion molecules (map04514)
Leukocyte transendothelial migration (map04670)

[Functional classification]
KEGG Orthology (KO) > Brite Hierarchies > Protein families: signaling and cellular processes > CD molecules
CD molecules > Proteins

[Genes in model organisms]
Homo sapiens (human): CD99, CD99L2
Mus musculus (house mouse): Cd99l2, Cd99
Rattus norvegicus (rat): Cd99l3, Cd99l2, Cd99l4, Cd99
Danio rerio (zebrafish): cd99l2, cd99

[References]
Gelin C et al. The E2 antigen, a 32 kd glycoprotein involved in T-cell adhesion processes, is the MIC2 gene product. EMBO J 8:3253-9 (1989) PMID:2479542
Schenkel AR et al. CD99 plays a major role in the migration of monocytes through endothelial junctions. Nat Immunol 3:143-50 (2002) doi:10.1038/ni749
